Target: ADAM10
Class: enzyme
Family: M12: Astacin/Adamalysin
Genes: human ADAM10; mouse Adam10; rat Adam10

Ligands:
- GI254023X (inhibitor, inhibition, selective; pIC50 5.3; human; PMID 20197648)
- compound 25 [PMID: 18068976] (inhibitor, inhibition, selective; pIC50 7.8; human; PMID 18068976)
- ilomastat (inhibitor, inhibition; pIC50 8.1; human; PMID 15546732)